Pathway: tricarboxylic acid cycle
Organism: Wigglesworthia glossinidia brevipalpis

Class: Carbohydrate metabolism

Sub-pathway: (S)-malate from fumarate
Step 1 of 1: Fumarate hydratase class II, gene fumC (WIGBR3410), UniProt Q8D2L3, EC 4.2.1.2
  (S)-malate = fumarate + H2O [RHEA:12460]
  Location: Cytoplasm
  Evidence for the pathway: by sequence model

Sub-pathway: oxaloacetate from (S)-malate (quinone route)
Step 1 of 1: Probable malate:quinone oxidoreductase, gene mqo (WIGBR6040), UniProt Q8D1V2, EC 1.1.5.4
  (S)-malate + a quinone = a quinol + oxaloacetate [RHEA:46012]
  Cofactors: FAD
  Evidence for the pathway: by sequence model
